N(6)-decanoyl-L-lysyl-[protein] + NAD(+) + H2O = 2''-O-decanoyl-ADP-D-ribose + nicotinamide + L-lysyl-[protein]
Rhea reaction RHEA:70631

Participants:
- N(6)-decanoyl-L-lysyl-[protein]: GENERIC:17932; reactive part N(6)-decanoyl-L-lysine residue (CHEBI:143222)
- NAD(+) [NAD(1−)]: CHEBI:57540; formula C21H26N7O14P2, charge -1; SMILES NC(=O)c1ccc[n+]([C@@H]2O[C@H](COP(=O)([O-])OP(=O)([O-])OC[C@H]3O[C@@H](n4cnc5c(N)ncnc54)[C@H](O)[C@@H]3O)[C@@H](O)[C@H]2O)c1
- H2O [water]: CHEBI:15377; formula H2O, charge 0; SMILES O
- 2''-O-decanoyl-ADP-D-ribose [2''-O-decanoyl-ADP-D-ribose(2−)]: CHEBI:189688; formula C25H39N5O15P2, charge -2; SMILES CCCCCCCCCC(=O)O[C@H]1C(O)O[C@H](COP(=O)([O-])OP(=O)([O-])OC[C@H]2O[C@@H](n3cnc4c(N)ncnc43)[C@H](O)[C@@H]2O)[C@H]1O
- nicotinamide: CHEBI:17154; formula C6H6N2O, charge 0; SMILES NC(=O)c1cccnc1
- L-lysyl-[protein]: GENERIC:9752; reactive part L-lysine residue (CHEBI:29969)
Reaction SMILES (left to right): *N[C@@H](CCCCNC(=O)CCCCCCCCC)C(*)=O.NC(=O)C1=CC=C[N+]([C@@H]2O[C@H](COP(=O)([O-])OP(=O)([O-])OC[C@H]3O[C@@H](N4C=NC5=C4N=CN=C5N)[C@H](O)[C@@H]3O)[C@@H](O)[C@H]2O)=C1.[H]O[H]>>CCCCCCCCCC(=O)O[C@H]1C(O)O[C@H](COP(=O)([O-])OP(=O)([O-])OC[C@H]2O[C@@H](N3/C=N\C4=C(N)N=CN=C43)[C@H](O)[C@@H]2O)[C@H]1O.NC(=O)C1=CC=CN=C1.*N[C@@H](CCCC[NH3+])C(*)=O
Status: approved, chemically balanced.
Gene Ontology function: GO:0141218 NAD-dependent protein lysine deacylase activity
Specific form of: N(6)-acyl-L-lysyl-[protein] + NAD(+) + H2O = 2''-O-acyl-ADP-D-ribose + nicotinamide + L-lysyl-[protein] (RHEA:54172)

Enzymes curated in Swiss-Prot (4 proteins, 4 organisms):
- Homo sapiens (Human): SIRT7, NAD-dependent protein deacetylase sirtuin-7 (Q9NRC8; physiological direction left-to-right; experimental; PMID:35939806)
- Bos taurus (Bovine): SIRT7, NAD-dependent protein deacetylase sirtuin-7 (Q0P595; physiological direction left-to-right; by similarity)
- Mus musculus (Mouse): Sirt7, NAD-dependent protein deacetylase sirtuin-7 (Q8BKJ9; physiological direction left-to-right; by similarity)
- Rattus norvegicus (Rat): Sirt7, NAD-dependent protein deacetylase sirtuin-7 (B2RZ55; physiological direction left-to-right; by similarity)

Literature: PMID:24052263
